albiflorin
Rattus norvegicus, Comparative Toxicogenomics Database, MeSH C014959

Albiflorin affects the expression of:
- Drd2, Htr1a, Htr2a, Slc6a3, Th (PMID 26475043)

Effects on cell and tissue processes:
- albiflorin results in increased negative regulation of calcium ion import, in Granulocytes (PMID 34415362)
- albiflorin inhibits the reaction [[APP protein alternative form binds to APP protein alternative form] which results in increased positive regulation of neuron death], in Hippocampus, Neurons (PMID 25938872)
- albiflorin inhibits the reaction [[[APP protein alternative form binds to APP protein alternative form] which results in increased positive regulation of reactive oxygen species biosynthetic process] which results in increased abundance of Reactive Oxygen Species], in Hippocampus, Neurons (PMID 25938872)
